Summary of observations on neuronal damage by two different strains of Zika virus
Zika virus infection dysregulates human neural stem cell growth and inhibits differentiation into neuroprogenitor cells. Pradip Devhare, et al. Cell Death Dis. 2017 Oct;8(10):e3106. PMC5682681, F5

Summary of observations on neuronal damage by two different strains of Zika virus. hNSCs infected with PRVABC59 induced activation of the p53-p21 signaling axis, driving cells toward cell cycle arrest, whereas MR766-infected hNSCs were driven by apoptotic pathway. These cells infected with both Zika virus strains followed by incubation in astrocyte differentiating medium displayed cell death

Automatic matches of the figure's words to Homo sapiens gene names (unchecked): CASP10, CASP9, CASP4, CASP5, CASP8, CASP3, PARP11, PARP12, BBC3, PARP2, PARP9, PARP1, PARP8, CASP7, PARP6, CASP2, CASP6, PARP10, TNKS2, PARP15, CASP1, TIPARP, PARP4, PARP16, PARP3, PARP14, TNKS, CASP14, CASP12
